The Divalent Aptamer-Functionalized Nanochannel (DAF-NC) Family (TC 1.D.244)
============================================================

Transporter Classification Database family. Class 1: Channels/Pores; subclass 1.D: Non-Ribosomally Synthesized Channels.

The Divalent Aptamer-Functionalized Nanochannel (DAF-NC) Family

Divalent aptamer-functionalized nanochannels have been used for facile detection of cancer cell-derived exosomes (Huang et al. 2023). Exosomes are biomarkers for early screening and accurate non-invasive diagnosis of cancer. Huang et al. 2023 proposed an electrochemical biosensor based on divalent aptamer-functionalized nanochannels for highly efficient detection of cancer cell-derived exosomes. The aptamer against transmembrane receptor protein CD63 and the aptamer targeting membrane protein EpCAM are simultaneously immobilized on the nanochannels to construct the divalent aptamer-functionalized nanochannels. Thus, the target exosomes can be recognized and selectively captured by the functionalized nanochannels in a divalent collaborative manner. The combined exosomes overlay the ion channel effectively and hinder the ionic flow through the nanochannels, resulting in an evidently varied ionic transport behavior corresponding to the abundance of exosomes. The divalent aptamer-functionalized nanochannels can substantially promote the binding stability and enhance the detection specificity, while the sensitivity of detection is improved greatly by virtue of the amplified response of array channels synergized with an electrochemical technique. Therefore, the developed biosensor provides a highly specific, sensitive, and accurate approach for the detection of cancer cell-derived exosomes (Huang et al. 2023).